Expression of cell cycle genes in wild-type (WT) and CKX-4 tubers after GA3-mediated tuber sprouting
Reactivation of Meristem Activity and Sprout Growth in Potato Tubers Require Both Cytokinin and Gibberellin. Anja Hartmann, et al. Plant Physiol. 2011 Feb;155(2):776-796. PMC3032466, F11

Expression of cell cycle genes in wild-type (WT) and CKX-4 tubers after GA3-mediated tuber sprouting. Expression data of differentially expressed ESTs representing genes of the cell cycle are shown in the left-hand panel and a schematic overview of the mitotic cell cycle, modified after , is shown on the right. Color bars as displayed by the MapMan tool were copied to and aligned in Microsoft PowerPoint. The color scale next to the panel indicates transcript levels, with red representing an increase and blue representing a decrease in transcript levels. The colors saturate at 8-fold change. Details on the assignment of individual POCI identifiers to genes shown are listed in Supplemental Table S3. At the G1/S-phase transition, CDK inhibitory protein ICK dissociates from CDKA-CYCD complexes and is degraded via the proteasome pathway. Phosphorylation of CDKA then activates the CDKA-CYCD complex, which initiates phosphorylation of the retinoblastoma-related protein (RBR), releasing the E2F-DP1 complex. This complex promotes the transcription of genes required for progression into and through S-phase, where DNA replication takes place. The G2/M-phase transition is accompanied by a marked increase in transcription of both A- and B-type CDKs and A- and B-type cyclins. CDKA/B-CYCA/B complexes are activated by removal of the inhibitory phosphate by CDC25 and phosphorylation by CDK-activating kinase (CAK), both enzymes acting on the CDK part of the complex. The reverse reaction, inhibitory phosphorylation of CDK, is catalyzed by kinase WEE1 and promotes endoreduplication. During mitosis, CDC20- and CCS25-activated anaphase-promoting complex (APC) degrades cyclins A and B, leading to the transition from mitosis into G1-phase. CDC, Cell division cycle; DP, docking protein.

Possible Homo sapiens genes, matched automatically to the figure's text: APC, CDC20, WEE1
